shikimate dehydrogenase (NADP(+))
Rhea reaction RHEA:17737 (part 1 of 2)

Enzyme classification: EC 1.1.1.25, shikimate dehydrogenase (NADP(+)); EC 1.1.1.282, quinate/shikimate dehydrogenase [NAD(P)(+)]
Equation: shikimate + NADP(+) = 3-dehydroshikimate + NADPH + H(+)
Left side:
- shikimate: CHEBI:36208; formula C7H9O5, charge -1; SMILES O=C([O-])C1=C[C@@H](O)[C@@H](O)[C@H](O)C1
- NADP(+) [NADP(3−)]: CHEBI:58349; formula C21H25N7O17P3, charge -3; SMILES NC(=O)c1ccc[n+]([C@@H]2O[C@H](COP(=O)([O-])OP(=O)([O-])OC[C@H]3O[C@@H](n4cnc5c(N)ncnc54)[C@H](OP(=O)([O-])[O-])[C@@H]3O)[C@@H](O)[C@H]2O)c1
Right side:
- 3-dehydroshikimate: CHEBI:16630; formula C7H7O5, charge -1; SMILES O=C([O-])C1=CC(=O)[C@@H](O)[C@H](O)C1
- NADPH [NADPH(4−)]: CHEBI:57783; formula C21H26N7O17P3, charge -4; SMILES NC(=O)C1=CN([C@@H]2O[C@H](COP(=O)([O-])OP(=O)([O-])OC[C@H]3O[C@@H](n4cnc5c(N)ncnc54)[C@H](OP(=O)([O-])[O-])[C@@H]3O)[C@@H](O)[C@H]2O)C=CC1
- H(+) [hydron]: CHEBI:15378; formula H, charge 1; SMILES [H+]
Reaction SMILES (left to right): O=C([O-])C1=C[C@@H](O)[C@@H](O)[C@H](O)C1.NC(=O)C1=CC=C[N+]([C@@H]2O[C@H](COP(=O)([O-])OP(=O)([O-])OC[C@H]3O[C@@H](N4C=NC5=C4N=CN=C5N)[C@H](OP(=O)([O-])[O-])[C@@H]3O)[C@@H](O)[C@H]2O)=C1>>O=C([O-])C1=CC(=O)[C@@H](O)[C@H](O)C1.NC(=O)C1=CN([C@@H]2O[C@H](COP(=O)([O-])OP(=O)([O-])OC[C@H]3O[C@@H](N4C=NC5=C4N=CN=C5N)[C@H](OP(=O)([O-])[O-])[C@@H]3O)[C@@H](O)[C@H]2O)C=CC1.[H+]
Status: approved, chemically balanced.
Gene Ontology function: GO:0004764 shikimate 3-dehydrogenase (NADP+) activity
Cross-references: EcoCyc RXN-11174; MetaCyc RXN-11174; EcoCyc SHIKIMATE-5-DEHYDROGENASE-RXN; MetaCyc SHIKIMATE-5-DEHYDROGENASE-RXN; KEGG R02413
Specific form of: a secondary alcohol + NADP(+) = a ketone + NADPH + H(+) (RHEA:19257)

Enzymes curated in Swiss-Prot (574 proteins, 537 organisms):
- Aquifex aeolicus (strain VF5): aroE, Shikimate dehydrogenase (NADP(+)) (O67049; experimental; PMID:17649975)
- Arabidopsis thaliana (Mouse-ear cress): EMB3004, Bifunctional 3-dehydroquinate dehydratase/shikimate dehydrogenase, chloroplastic (Q9SQT8; physiological direction right-to-left; experimental; PMID:16784230)
- Escherichia coli (strain K12): ydiB, Quinate/shikimate dehydrogenase (P0A6D5; experimental; PMID:12637497, PMID:15596430); aroE, Shikimate dehydrogenase (NADP(+)) (P15770; experimental; PMID:12637497)
- Haemophilus influenzae (strain ATCC 51907 / DSM 11121 / KW20 / Rd): aroE, Shikimate dehydrogenase (NADP(+)) (P43876; by sequence model); sdhL, Shikimate dehydrogenase-like protein HI_0607 (P44774; experimental; PMID:15735308)
- Helicobacter pylori (Campylobacter pylori): aroE, Shikimate dehydrogenase (NADP(+)) (Q56S04; experimental; PMID:16972983)
- Staphylococcus epidermidis (strain ATCC 35984 / DSM 28319 / BCRC 17069 / CCUG 31568 / BM 3577 / RP62A): aroE, Shikimate dehydrogenase (NADP(+)) (Q5HNV1; experimental; PMID:19215302)
- Acidiphilium cryptum (strain JF-5): aroE, Shikimate dehydrogenase (NADP(+)) (A5G270; by sequence model)
- Acidovorax ebreus (strain TPSY) (Diaphorobacter sp. (strain TPSY)): aroE, Shikimate dehydrogenase (NADP(+)) (B9MFP8; by sequence model)
- Acidovorax sp. (strain JS42): aroE, Shikimate dehydrogenase (NADP(+)) (A1WBZ2; by sequence model)
- Acinetobacter baumannii (strain AB0057): aroE, Shikimate dehydrogenase (NADP(+)) (B7IA68; by sequence model)
- Acinetobacter baumannii (strain AB307-0294): aroE, Shikimate dehydrogenase (NADP(+)) (B7GVX2; by sequence model)
- Acinetobacter baumannii (strain ACICU): aroE, Shikimate dehydrogenase (NADP(+)) (B2HZQ2; by sequence model)
- Acinetobacter baumannii (strain ATCC 17978 / DSM 105126 / CIP 53.77 / LMG 1025 / NCDC KC755 / 5377): aroE, Shikimate dehydrogenase (NADP(+)) (A3M9B2; by sequence model)
- Acinetobacter baumannii (strain AYE): aroE, Shikimate dehydrogenase (NADP(+)) (B0V707; by sequence model)
- Acinetobacter baumannii (strain SDF): aroE, Shikimate dehydrogenase (NADP(+)) (B0VQB5; by sequence model)
- Acinetobacter baylyi (strain ATCC 33305 / BD413 / ADP1): aroE, Shikimate dehydrogenase (NADP(+)) (Q6FEZ7; by sequence model)
- Actinobacillus pleuropneumoniae serotype 3 (strain JL03): aroE, Shikimate dehydrogenase (NADP(+)) (B0BQ79; by sequence model)
- Actinobacillus pleuropneumoniae serotype 5b (strain L20): aroE, Shikimate dehydrogenase (NADP(+)) (A3N1E3; by sequence model)
- Actinobacillus pleuropneumoniae serotype 7 (strain AP76): aroE, Shikimate dehydrogenase (NADP(+)) (B3GY26; by sequence model)
- Actinobacillus succinogenes (strain ATCC 55618 / DSM 22257 / CCUG 43843 / 130Z): aroE, Shikimate dehydrogenase (NADP(+)) (A6VL68; by sequence model)
- Aeromonas hydrophila subsp. hydrophila (strain ATCC 7966 / DSM 30187 / BCRC 13018 / CCUG 14551 / JCM 1027 / KCTC 2358 / NCIMB 9240 / NCTC 8049): aroE, Shikimate dehydrogenase (NADP(+)) (A0KEX8; by sequence model)
- Aeromonas salmonicida (strain A449): aroE, Shikimate dehydrogenase (NADP(+)) (A4ST49; by sequence model)
- Aeropyrum pernix (strain ATCC 700893 / DSM 11879 / JCM 9820 / NBRC 100138 / K1): aroE, Shikimate dehydrogenase (NADP(+)) (Q9YEK4; by sequence model)
- Afipia carboxidovorans (strain ATCC 49405 / DSM 1227 / KCTC 32145 / OM5) (Oligotropha carboxidovorans): aroE, Shikimate dehydrogenase (NADP(+)) (B6JIM2; by sequence model)
- Agrobacterium fabrum (strain C58 / ATCC 33970) (Agrobacterium tumefaciens (strain C58)): aroE, Shikimate dehydrogenase (NADP(+)) (Q8UJC5; by sequence model)
- Ajellomyces capsulatus (strain G186AR / H82 / ATCC MYA-2454 / RMSCC 2432) (Darling's disease fungus) (Histoplasma capsulatum): HCBG_03893, Pentafunctional AROM polypeptide (C0NL63; by sequence model)
- Ajellomyces capsulatus (strain H143) (Darling's disease fungus) (Histoplasma capsulatum): HCDG_03716, Pentafunctional AROM polypeptide (C6HCG7; by sequence model)
- Ajellomyces dermatitidis (strain ER-3 / ATCC MYA-2586) (Blastomyces dermatitidis): BDCG_01028, Pentafunctional AROM polypeptide (C5G8R4; by sequence model)
- Alcanivorax borkumensis (strain ATCC 700651 / DSM 11573 / NCIMB 13689 / SK2): aroE, Shikimate dehydrogenase (NADP(+)) (Q0VTD6; by sequence model)
- Aliivibrio fischeri (strain ATCC 700601 / ES114) (Vibrio fischeri): aroE, Shikimate dehydrogenase (NADP(+)) (Q5E1R6; by sequence model)
- Aliivibrio fischeri (strain MJ11) (Vibrio fischeri): aroE, Shikimate dehydrogenase (NADP(+)) (B5FCV8; by sequence model)
- Aliivibrio salmonicida (strain LFI1238) (Vibrio salmonicida (strain LFI1238)): aroE, Shikimate dehydrogenase (NADP(+)) (B6EP29; by sequence model)
- Alkalilimnicola ehrlichii (strain ATCC BAA-1101 / DSM 17681 / MLHE-1): aroE, Shikimate dehydrogenase (NADP(+)) (Q0A4S2; by sequence model)
- Alkaliphilus metalliredigens (strain QYMF): aroE, Shikimate dehydrogenase (NADP(+)) (A6TM69; by sequence model)
- Alkaliphilus oremlandii (strain OhILAs) (Clostridium oremlandii (strain OhILAs)): aroE, Shikimate dehydrogenase (NADP(+)) (A8MEE1; by sequence model)
- Alteromonas mediterranea (strain DSM 17117 / CIP 110805 / LMG 28347 / Deep ecotype): aroE, Shikimate dehydrogenase (NADP(+)) (B4S253; by sequence model)
- Anaeromyxobacter dehalogenans (strain 2CP-C): aroE, Shikimate dehydrogenase (NADP(+)) (Q2IMC7; by sequence model)
- Anaeromyxobacter dehalogenans (strain ATCC BAA-258 / DSM 21875 / 2CP-1): aroE, Shikimate dehydrogenase (NADP(+)) (B8J8W8; by sequence model)
- Anaeromyxobacter sp. (strain Fw109-5): aroE, Shikimate dehydrogenase (NADP(+)) (A7H6S7; by sequence model)
- Anaeromyxobacter sp. (strain K): aroE, Shikimate dehydrogenase (NADP(+)) (B4ULJ2; by sequence model)
- Archaeoglobus fulgidus (strain ATCC 49558 / DSM 4304 / JCM 9628 / NBRC 100126 / VC-16): aroE, Shikimate dehydrogenase (NADP(+)) (O27957; by sequence model)
- Aromatoleum aromaticum (strain DSM 19018 / LMG 30748 / EbN1) (Azoarcus sp. (strain EbN1)): aroE, Shikimate dehydrogenase (NADP(+)) (Q5P6J9; by sequence model)
- Arthrobacter sp. (strain FB24): aroE, Shikimate dehydrogenase (NADP(+)) (A0K2D5; by sequence model)
- Arthroderma otae (strain ATCC MYA-4605 / CBS 113480) (Microsporum canis): MCYG_04845, Pentafunctional AROM polypeptide (C5FQ73; by sequence model)
- Aspergillus clavatus (strain ATCC 1007 / CBS 513.65 / DSM 816 / NCTC 3887 / NRRL 1 / QM 1276 / 107): aroM, Pentafunctional AROM polypeptide (A1CP85; by sequence model)
- Aspergillus fischeri (strain ATCC 1020 / DSM 3700 / CBS 544.65 / FGSC A1164 / JCM 1740 / NRRL 181 / WB 181) (Neosartorya fischeri): aroM, Pentafunctional AROM polypeptide (A1D244; by sequence model)
- Aspergillus flavus (strain ATCC 200026 / FGSC A1120 / IAM 13836 / NRRL 3357 / JCM 12722 / SRRC 167): aroM, Pentafunctional AROM polypeptide (B8N4Q9; by sequence model)
- Aspergillus fumigatus (strain ATCC MYA-4609 / CBS 101355 / FGSC A1100 / Af293) (Neosartorya fumigata): aroM, Pentafunctional AROM polypeptide (Q4WS76; by sequence model)
- Aspergillus fumigatus (strain CBS 144.89 / FGSC A1163 / CEA10) (Neosartorya fumigata): aroM, Pentafunctional AROM polypeptide (B0XRM8; by sequence model)
- Aspergillus nidulans (strain FGSC A4 / ATCC 38163 / CBS 112.46 / NRRL 194 / M139) (Emericella nidulans): aromA, Pentafunctional AROM polypeptide (P07547; by sequence model)
- Aspergillus oryzae (strain ATCC 42149 / RIB 40) (Yellow koji mold): aroM, Pentafunctional AROM polypeptide (Q2UCP6; by sequence model)
- Aspergillus terreus (strain NIH 2624 / FGSC A1156): aroM, Pentafunctional AROM polypeptide (Q0D0F3; by sequence model)
- Azoarcus olearius: aroE, Shikimate dehydrogenase (NADP(+)) (A1K3B9; by sequence model)
- Azorhizobium caulinodans (strain ATCC 43989 / DSM 5975 / JCM 20966 / LMG 6465 / NBRC 14845 / NCIMB 13405 / ORS 571): aroE, Shikimate dehydrogenase (NADP(+)) (A8IFY6; by sequence model)
- Bacillus anthracis (strain CDC 684 / NRRL 3495): aroE, Shikimate dehydrogenase (NADP(+)) (C3L5T8; by sequence model)
- Bacillus cereus (strain 03BB102): aroE, Shikimate dehydrogenase (NADP(+)) (C1ESM8; by sequence model)
- Bacillus cereus (strain AH187): aroE, Shikimate dehydrogenase (NADP(+)) (B7HPN3; by sequence model)
- Bacillus cereus (strain AH820): aroE, Shikimate dehydrogenase (NADP(+)) (B7JNW6; by sequence model)
- Bacillus cereus (strain ATCC 10987 / NRS 248): aroE, Shikimate dehydrogenase (NADP(+)) (Q730K1; by sequence model)
- Bacillus cereus (strain ATCC 14579 / DSM 31 / CCUG 7414 / JCM 2152 / NBRC 15305 / NCIMB 9373 / NCTC 2599 / NRRL B-3711): aroE, Shikimate dehydrogenase (NADP(+)) (Q818D0; by sequence model)
- Bacillus cereus (strain B4264): aroE, Shikimate dehydrogenase (NADP(+)) (B7HCW1; by sequence model)
- Bacillus cereus (strain G9842): aroE, Shikimate dehydrogenase (NADP(+)) (B7IYI7; by sequence model)
- Bacillus cereus (strain Q1): aroE, Shikimate dehydrogenase (NADP(+)) (B9IYA1; by sequence model)
- Bacillus cereus (strain ZK / E33L): aroE, Shikimate dehydrogenase (NADP(+)) (Q634K8; by sequence model)
- Bacillus cytotoxicus (strain DSM 22905 / CIP 110041 / 391-98 / NVH 391-98): aroE, Shikimate dehydrogenase (NADP(+)) (A7GT28; by sequence model)
- Bacillus licheniformis (strain ATCC 14580 / DSM 13 / JCM 2505 / CCUG 7422 / NBRC 12200 / NCIMB 9375 / NCTC 10341 / NRRL NRS-1264 / Gibson 46): aroE, Shikimate dehydrogenase (NADP(+)) (Q65H34; by sequence model)
- Bacillus mycoides (strain KBAB4) (Bacillus weihenstephanensis): aroE, Shikimate dehydrogenase (NADP(+)) (A9VHW1; by sequence model)
- Bacillus subtilis (strain 168): aroE, Shikimate dehydrogenase (NADP(+)) (P54374; by sequence model)
- Bacillus thuringiensis (strain Al Hakam): aroE, Shikimate dehydrogenase (NADP(+)) (A0RIV1; by sequence model)
- Bacillus thuringiensis subsp. konkukian (strain 97-27): aroE, Shikimate dehydrogenase (NADP(+)) (Q6HDI8; by sequence model)
- Bartonella bacilliformis (strain ATCC 35685 / KC583 / Herrer 020/F12,63): aroE, Shikimate dehydrogenase (NADP(+)) (A1UQU2; by sequence model)
- Bartonella henselae (strain ATCC 49882 / DSM 28221 / CCUG 30454 / Houston 1) (Rochalimaea henselae): aroE, Shikimate dehydrogenase (NADP(+)) (Q6G5A9; by sequence model)
- Bartonella quintana (strain Toulouse) (Rochalimaea quintana): aroE, Shikimate dehydrogenase (NADP(+)) (Q6G1B5; by sequence model)
- Bartonella tribocorum (strain DSM 28219 / CCUG 45778 / CIP 105476 / IBS 506): aroE, Shikimate dehydrogenase (NADP(+)) (A9IKY5; by sequence model)
- Blastomyces gilchristii (strain SLH14081) (Blastomyces dermatitidis): BDBG_02999, Pentafunctional AROM polypeptide (C5JKE6; by sequence model)
- Blochmanniella floridana: aroE, Shikimate dehydrogenase (NADP(+)) (Q7VQB8; by sequence model)
- Blochmanniella pennsylvanica (strain BPEN): aroE, Shikimate dehydrogenase (NADP(+)) (Q493H9; by sequence model)
- Bordetella avium (strain 197N): aroE, Shikimate dehydrogenase (NADP(+)) (Q2KUU3; by sequence model)
- Bordetella bronchiseptica (strain ATCC BAA-588 / NCTC 13252 / RB50) (Alcaligenes bronchisepticus): aroE, Shikimate dehydrogenase (NADP(+)) (Q7WF83; by sequence model)
- Bordetella parapertussis (strain 12822 / ATCC BAA-587 / NCTC 13253): aroE, Shikimate dehydrogenase (NADP(+)) (Q7W3V3; by sequence model)
- Bordetella pertussis (strain Tohama I / ATCC BAA-589 / NCTC 13251): aroE, Shikimate dehydrogenase (NADP(+)) (Q7VUS1; by sequence model)
- Bordetella petrii (strain ATCC BAA-461 / DSM 12804 / CCUG 43448 / CIP 107267 / Se-1111R): aroE, Shikimate dehydrogenase (NADP(+)) (A9I1U7; by sequence model)
- Brevibacillus brevis (strain 47 / JCM 6285 / NBRC 100599): aroE, Shikimate dehydrogenase (NADP(+)) (C0ZB07; by sequence model)
- Brucella abortus (strain 2308): aroE, Shikimate dehydrogenase (NADP(+)) (Q2YR04; by sequence model)
- Brucella abortus (strain S19): aroE, Shikimate dehydrogenase (NADP(+)) (B2S968; by sequence model)
- Brucella abortus biovar 1 (strain 9-941): aroE, Shikimate dehydrogenase (NADP(+)) (Q57AI9; by sequence model)
- Brucella canis (strain ATCC 23365 / NCTC 10854 / RM-666): aroE, Shikimate dehydrogenase (NADP(+)) (A9M9Q4; by sequence model)
- Brucella melitensis biotype 1 (strain ATCC 23456 / CCUG 17765 / NCTC 10094 / 16M): aroE, Shikimate dehydrogenase (NADP(+)) (Q8YE20; by sequence model)
- Brucella melitensis biotype 2 (strain ATCC 23457): aroE, Shikimate dehydrogenase (NADP(+)) (C0RFV7; by sequence model)
- Brucella ovis (strain ATCC 25840 / 63/290 / NCTC 10512): aroE, Shikimate dehydrogenase (NADP(+)) (A5VT27; by sequence model)
- Brucella suis (strain ATCC 23445 / NCTC 10510): aroE, Shikimate dehydrogenase (NADP(+)) (B0CJG9; by sequence model)
- Brucella suis biovar 1 (strain 1330): aroE, Shikimate dehydrogenase (NADP(+)) (Q8FY21; by sequence model)
- Buchnera aphidicola subsp. Acyrthosiphon pisum (strain 5A): aroE, Shikimate dehydrogenase (NADP(+)) (B8D9R6; by sequence model)
- Buchnera aphidicola subsp. Acyrthosiphon pisum (strain APS) (Acyrthosiphon pisum symbiotic bacterium): aroE, Shikimate dehydrogenase (NADP(+)) (Q44607; by sequence model)
- Buchnera aphidicola subsp. Acyrthosiphon pisum (strain Tuc7): aroE, Shikimate dehydrogenase (NADP(+)) (B8D818; by sequence model)
- Buchnera aphidicola subsp. Baizongia pistaciae (strain Bp): aroE, Shikimate dehydrogenase (NADP(+)) (P59414; by sequence model)
- Buchnera aphidicola subsp. Cinara cedri (strain Cc): aroE, Shikimate dehydrogenase (NADP(+)) (Q057D3; by sequence model)
- Buchnera aphidicola subsp. Schizaphis graminum (strain Sg): aroE, Shikimate dehydrogenase (NADP(+)) (P46240; by sequence model)
- Caldanaerobacter subterraneus subsp. tengcongensis (strain DSM 15242 / JCM 11007 / NBRC 100824 / MB4) (Thermoanaerobacter tengcongensis): aroE, Shikimate dehydrogenase (NADP(+)) (Q8RAG2; by sequence model)
- Caldicellulosiruptor bescii (strain ATCC BAA-1888 / DSM 6725 / KCTC 15123 / Z-1320) (Anaerocellum thermophilum): aroE, Shikimate dehydrogenase (NADP(+)) (B9MKW9; by sequence model)
- Caldicellulosiruptor saccharolyticus (strain ATCC 43494 / DSM 8903 / Tp8T 6331): aroE, Shikimate dehydrogenase (NADP(+)) (A4XID4; by sequence model)
- Caldivirga maquilingensis (strain ATCC 700844 / DSM 13496 / JCM 10307 / IC-167): aroE, Shikimate dehydrogenase (NADP(+)) (A8MCY4; by sequence model)
- Candida albicans (strain SC5314 / ATCC MYA-2876) (Yeast): ARO1, Pentafunctional AROM polypeptide (Q5AME2; by sequence model)
- Candida dubliniensis (strain CD36 / ATCC MYA-646 / CBS 7987 / NCPF 3949 / NRRL Y-17841) (Yeast): ARO1, Pentafunctional AROM polypeptide (B9WFG1; by sequence model)
- Candida glabrata (strain ATCC 2001 / BCRC 20586 / JCM 3761 / NBRC 0622 / NRRL Y-65 / CBS 138) (Yeast) (Nakaseomyces glabratus): ARO1, Pentafunctional AROM polypeptide (Q6FIV4; by sequence model)
- Candida tropicalis (strain ATCC MYA-3404 / T1) (Yeast): ARO1, Pentafunctional AROM polypeptide (C5M1X2; by sequence model)
- Carboxydothermus hydrogenoformans (strain ATCC BAA-161 / DSM 6008 / Z-2901): aroE, Shikimate dehydrogenase (NADP(+)) (Q3AEF5; by sequence model)
- Caulobacter vibrioides (strain ATCC 19089 / CIP 103742 / CB 15) (Caulobacter crescentus): aroE, Shikimate dehydrogenase (NADP(+)) (Q9AC57; by sequence model)
- Caulobacter vibrioides (strain NA1000 / CB15N) (Caulobacter crescentus): aroE, Shikimate dehydrogenase (NADP(+)) (B8GWW0; by sequence model)
- Cellvibrio japonicus (strain Ueda107) (Pseudomonas fluorescens subsp. cellulosa): aroE, Shikimate dehydrogenase (NADP(+)) (B3PGZ3; by sequence model)
- Cereibacter sphaeroides (strain ATCC 17023 / DSM 158 / JCM 6121 / CCUG 31486 / LMG 2827 / NBRC 12203 / NCIMB 8253 / ATH 2.4.1.) (Rhodobacter sphaeroides): aroE, Shikimate dehydrogenase (NADP(+)) (Q3IYG9; by sequence model)
- Cereibacter sphaeroides (strain ATCC 17025 / ATH 2.4.3) (Rhodobacter sphaeroides): aroE, Shikimate dehydrogenase (NADP(+)) (A4WVZ4; by sequence model)
- Cereibacter sphaeroides (strain ATCC 17029 / ATH 2.4.9) (Rhodobacter sphaeroides): aroE, Shikimate dehydrogenase (NADP(+)) (A3PNT1; by sequence model)
- Cereibacter sphaeroides (strain KD131 / KCTC 12085) (Rhodobacter sphaeroides): aroE, Shikimate dehydrogenase (NADP(+)) (B9KPV7; by sequence model)
- Chelativorans sp. (strain BNC1): aroE, Shikimate dehydrogenase (NADP(+)) (Q11CM4; by sequence model)
- Chlamydia muridarum (strain MoPn / Nigg): aroE, Shikimate biosynthesis protein AroDE (P56961; by similarity)
- Chlamydia pneumoniae (Chlamydophila pneumoniae): aroE, Shikimate biosynthesis protein AroDE (Q9Z6M4; by similarity)
- Chlamydia trachomatis serovar D (strain ATCC VR-885 / DSM 19411 / UW-3/Cx): aroE, Shikimate biosynthesis protein AroDE (O84375; by similarity)
- Chlorobaculum tepidum (strain ATCC 49652 / DSM 12025 / NBRC 103806 / TLS) (Chlorobium tepidum): aroE, Shikimate dehydrogenase (NADP(+)) (Q8KBH8; by sequence model)
- Chlorobium chlorochromatii (strain CaD3): aroE, Shikimate dehydrogenase (NADP(+)) (Q3AQX0; by sequence model)
- Chlorobium limicola (strain DSM 245 / NBRC 103803 / 6330): aroE, Shikimate dehydrogenase (NADP(+)) (B3EEM6; by sequence model)
- Chlorobium phaeobacteroides (strain BS1): aroE, Shikimate dehydrogenase (NADP(+)) (B3ELA4; by sequence model)
- Chlorobium phaeobacteroides (strain DSM 266 / SMG 266 / 2430): aroE, Shikimate dehydrogenase (NADP(+)) (A1BED6; by sequence model)
- Chlorobium phaeovibrioides (strain DSM 265 / 1930) (Prosthecochloris vibrioformis (strain DSM 265)): aroE, Shikimate dehydrogenase (NADP(+)) (A4SDK2; by sequence model)
- Chromobacterium violaceum (strain ATCC 12472 / DSM 30191 / JCM 1249 / CCUG 213 / NBRC 12614 / NCIMB 9131 / NCTC 9757 / MK): aroE, Shikimate dehydrogenase (NADP(+)) (Q7NS40; by sequence model)
- Chromohalobacter israelensis (strain ATCC BAA-138 / DSM 3043 / CIP 106854 / NCIMB 13768 / 1H11) (Chromohalobacter salexigens): aroE, Shikimate dehydrogenase (NADP(+)) (Q1QTK0; by sequence model)
- Citrifermentans bemidjiense (strain ATCC BAA-1014 / DSM 16622 / JCM 12645 / Bem) (Geobacter bemidjiensis): aroE, Shikimate dehydrogenase (NADP(+)) (B5EH68; by sequence model)
- Citrobacter koseri (strain ATCC BAA-895 / CDC 4225-83 / SGSC4696): aroE, Shikimate dehydrogenase (NADP(+)) (A8AQH6; by sequence model)
- Clavispora lusitaniae (strain ATCC 42720) (Yeast) (Candida lusitaniae): ARO1, Pentafunctional AROM polypeptide (C4Y9D5; by sequence model)
- Clostridium beijerinckii (strain ATCC 51743 / NCIMB 8052) (Clostridium acetobutylicum): aroE, Shikimate dehydrogenase (NADP(+)) (A6M251; by sequence model)
- Clostridium botulinum (strain 657 / Type Ba4): aroE, Shikimate dehydrogenase (NADP(+)) (C3L127; by sequence model)
- Clostridium botulinum (strain ATCC 19397 / Type A): aroE, Shikimate dehydrogenase (NADP(+)) (A7FWA9; by sequence model)
- Clostridium botulinum (strain Hall / ATCC 3502 / NCTC 13319 / Type A): aroE, Shikimate dehydrogenase (NADP(+)) (A5I4X1; by sequence model)
- Clostridium botulinum (strain Kyoto / Type A2): aroE, Shikimate dehydrogenase (NADP(+)) (C1FSW2; by sequence model)
- Clostridium botulinum (strain Langeland / NCTC 10281 / Type F): aroE, Shikimate dehydrogenase (NADP(+)) (A7GGC7; by sequence model)
- Clostridium botulinum (strain Loch Maree / Type A3): aroE, Shikimate dehydrogenase (NADP(+)) (B1KX91; by sequence model)
- Clostridium perfringens (strain 13 / Type A): aroE, Shikimate dehydrogenase (NADP(+)) (Q8XMI8; by sequence model)
- Clostridium perfringens (strain ATCC 13124 / DSM 756 / JCM 1290 / NCIMB 6125 / NCTC 8237 / Type A): aroE, Shikimate dehydrogenase (NADP(+)) (Q0TT95; by sequence model)
- Clostridium perfringens (strain SM101 / Type A): aroE, Shikimate dehydrogenase (NADP(+)) (Q0SV31; by sequence model)
- Coccidioides posadasii (strain C735) (Valley fever fungus): CPC735_008210, Pentafunctional AROM polypeptide (C5PA86; by sequence model)
- Colwellia psychrerythraea (strain 34H / ATCC BAA-681) (Vibrio psychroerythus): aroE, Shikimate dehydrogenase (NADP(+)) (Q48AV5; by sequence model)
- Coprinopsis cinerea (strain Okayama-7 / 130 / ATCC MYA-4618 / FGSC 9003) (Inky cap fungus) (Hormographiella aspergillata): CC1G_09809, Pentafunctional AROM polypeptide (A8NMB4; by sequence model)
- Coxiella burnetii (strain CbuG_Q212) (Coxiella burnetii (strain Q212)): aroE, Shikimate dehydrogenase (NADP(+)) (B6J3J2; by sequence model)
- Coxiella burnetii (strain CbuK_Q154) (Coxiella burnetii (strain Q154)): aroE, Shikimate dehydrogenase (NADP(+)) (B6J4B0; by sequence model)
- Coxiella burnetii (strain Dugway 5J108-111): aroE, Shikimate dehydrogenase (NADP(+)) (A9KBC1; by sequence model)
- Coxiella burnetii (strain RSA 331 / Henzerling II): aroE, Shikimate dehydrogenase (NADP(+)) (A9NBH0; by sequence model)
- Coxiella burnetii (strain RSA 493 / Nine Mile phase I): aroE, Shikimate dehydrogenase (NADP(+)) (Q83FD0; by sequence model)
- Crocosphaera subtropica (strain ATCC 51142 / BH68) (Cyanothece sp. (strain ATCC 51142)): aroE, Shikimate dehydrogenase (NADP(+)) (B1WUG7; by sequence model)
- Cronobacter sakazakii (strain ATCC BAA-894) (Enterobacter sakazakii): aroE, Shikimate dehydrogenase (NADP(+)) (A7MPE1; by sequence model)
- Cryptococcus deneoformans (strain B-3501A) (Cryptococcus neoformans var. neoformans serotype D): CNBB3730, Pentafunctional AROM polypeptide (P0CM23; by sequence model)
- Cryptococcus deneoformans (strain JEC21 / ATCC MYA-565) (Cryptococcus neoformans var. neoformans serotype D): CNB01990, Pentafunctional AROM polypeptide (P0CM22; by sequence model)
- Cupriavidus necator (strain ATCC 17699 / DSM 428 / KCTC 22496 / NCIMB 10442 / H16 / Stanier 337) (Ralstonia eutropha): aroE, Shikimate dehydrogenase (NADP(+)) (Q0K6Y5; by sequence model)
- Cupriavidus pinatubonensis (strain JMP 134 / LMG 1197) (Cupriavidus necator (strain JMP 134)): aroE, Shikimate dehydrogenase (NADP(+)) (Q46XB7; by sequence model)
- Cupriavidus taiwanensis (strain DSM 17343 / BCRC 17206 / CCUG 44338 / CIP 107171 / LMG 19424 / R1) (Ralstonia taiwanensis (strain LMG 19424)): aroE, Shikimate dehydrogenase (NADP(+)) (B3R6S4; by sequence model)
- Dechloromonas aromatica (strain RCB): aroE, Shikimate dehydrogenase (NADP(+)) (Q478U6; by sequence model)
- Dehalococcoides mccartyi (strain ATCC BAA-2100 / JCM 16839 / KCTC 5957 / BAV1): aroE, Shikimate dehydrogenase (NADP(+)) (A5FRZ5; by sequence model)
- Dehalococcoides mccartyi (strain ATCC BAA-2266 / KCTC 15142 / 195) (Dehalococcoides ethenogenes (strain 195)): aroE, Shikimate dehydrogenase (NADP(+)) (Q3Z990; by sequence model)
- Dehalococcoides mccartyi (strain CBDB1): aroE, Shikimate dehydrogenase (NADP(+)) (Q3ZZN3; by sequence model)
- Desulfitobacterium hafniense (strain Y51): aroE, Shikimate dehydrogenase (NADP(+)) (Q24UV9; by sequence model)
- Desulforamulus reducens (strain ATCC BAA-1160 / DSM 100696 / MI-1) (Desulfotomaculum reducens): aroE, Shikimate dehydrogenase (NADP(+)) (A4J3A0; by sequence model)
- Dictyoglomus thermophilum (strain ATCC 35947 / DSM 3960 / H-6-12): aroE, Shikimate dehydrogenase (NADP(+)) (B5YE16; by sequence model)
- Dictyoglomus turgidum (strain DSM 6724 / Z-1310): aroE, Shikimate dehydrogenase (NADP(+)) (B8E257; by sequence model)
- Dinoroseobacter shibae (strain DSM 16493 / NCIMB 14021 / DFL 12): aroE, Shikimate dehydrogenase (NADP(+)) (A8LPB8; by sequence model)
- Ectopseudomonas mendocina (strain ymp) (Pseudomonas mendocina): aroE, Shikimate dehydrogenase (NADP(+)) (A4XNB9; by sequence model)
- Edwardsiella ictaluri (strain 93-146): aroE, Shikimate dehydrogenase (NADP(+)) (C5BF12; by sequence model)
- Enterobacter sp. (strain 638): aroE, Shikimate dehydrogenase (NADP(+)) (A4WF90; by sequence model)
- Eremothecium gossypii (strain ATCC 10895 / CBS 109.51 / FGSC 9923 / NRRL Y-1056) (Yeast) (Ashbya gossypii): ARO1, Pentafunctional AROM polypeptide (Q74ZZ1; by sequence model)
- Erwinia tasmaniensis (strain DSM 17950 / CFBP 7177 / CIP 109463 / NCPPB 4357 / Et1/99): aroE, Shikimate dehydrogenase (NADP(+)) (B2VK88; by sequence model)
- Escherichia coli (strain 55989 / EAEC): ydiB, Quinate/shikimate dehydrogenase (B7L5P4; by sequence model); aroE, Shikimate dehydrogenase (NADP(+)) (B7LHX9; by sequence model)
- Escherichia coli (strain ATCC 8739 / DSM 1576 / NBRC 3972 / NCIMB 8545 / WDCM 00012 / Crooks): aroE, Shikimate dehydrogenase (NADP(+)) (B1IQ18; by sequence model); ydiB, Quinate/shikimate dehydrogenase (B1IQ64; by sequence model)
- Escherichia coli (strain K12 / DH10B): aroE, Shikimate dehydrogenase (NADP(+)) (B1X6D4; by sequence model); ydiB, Quinate/shikimate dehydrogenase (B1XG00; by sequence model)
- Escherichia coli (strain K12 / MC4100 / BW2952): aroE, Shikimate dehydrogenase (NADP(+)) (C4ZUD6; by sequence model); ydiB, Quinate/shikimate dehydrogenase (C4ZYF4; by sequence model)
- Escherichia coli (strain SE11): aroE, Shikimate dehydrogenase (NADP(+)) (B6I1Z5; by sequence model); ydiB, Quinate/shikimate dehydrogenase (B6IBD2; by sequence model)
- Escherichia coli (strain SMS-3-5 / SECEC): ydiB, Quinate/shikimate dehydrogenase (B1LE44; by sequence model); aroE, Shikimate dehydrogenase (NADP(+)) (B1LGN8; by sequence model)
- Escherichia coli (strain UTI89 / UPEC): aroE, Shikimate dehydrogenase (NADP(+)) (Q1R651; by sequence model); ydiB, Quinate/shikimate dehydrogenase (Q1RBA4; by sequence model)
- Escherichia coli O127:H6 (strain E2348/69 / EPEC): aroE, Shikimate dehydrogenase (NADP(+)) (B7UK05; by sequence model); ydiB, Quinate/shikimate dehydrogenase (B7US31; by sequence model)
- Escherichia coli O139:H28 (strain E24377A / ETEC): ydiB, Quinate/shikimate dehydrogenase (A7ZMF7; by sequence model); aroE, Shikimate dehydrogenase (NADP(+)) (A7ZSH0; by sequence model)
- Escherichia coli O157:H7: ydiB, Quinate/shikimate dehydrogenase (Q8X5Y4; by sequence model); aroE, Shikimate dehydrogenase (NADP(+)) (Q8X8F9; by sequence model)
- Escherichia coli O157:H7 (strain EC4115 / EHEC): ydiB, Quinate/shikimate dehydrogenase (B5YPX9; by sequence model); aroE, Shikimate dehydrogenase (NADP(+)) (B5YT01; by sequence model)
- Escherichia coli O17:K52:H18 (strain UMN026 / ExPEC): ydiB, Quinate/shikimate dehydrogenase (B7N528; by sequence model); aroE, Shikimate dehydrogenase (NADP(+)) (B7NDQ3; by sequence model)
- Escherichia coli O1:K1 / APEC: ydiB, Quinate/shikimate dehydrogenase (A1ABM9; by sequence model); aroE, Shikimate dehydrogenase (NADP(+)) (A1AGH3; by sequence model)
- Escherichia coli O45:K1 (strain S88 / ExPEC): ydiB, Quinate/shikimate dehydrogenase (B7MAQ2; by sequence model); aroE, Shikimate dehydrogenase (NADP(+)) (B7MC45; by sequence model)
- Escherichia coli O6:H1 (strain CFT073 / ATCC 700928 / UPEC): ydiB, Quinate/shikimate dehydrogenase (P0A6D6; by sequence model); aroE, Shikimate dehydrogenase (NADP(+)) (Q8FD18; by sequence model)
- Escherichia coli O6:K15:H31 (strain 536 / UPEC): aroE, Shikimate dehydrogenase (NADP(+)) (Q0TCI0; by sequence model); ydiB, Quinate/shikimate dehydrogenase (Q0THD7; by sequence model)
- Escherichia coli O7:K1 (strain IAI39 / ExPEC): aroE, Shikimate dehydrogenase (NADP(+)) (B7NLK0; by sequence model); ydiB, Quinate/shikimate dehydrogenase (B7NTU4; by sequence model)
- Escherichia coli O8 (strain IAI1): ydiB, Quinate/shikimate dehydrogenase (B7M0P8; by sequence model); aroE, Shikimate dehydrogenase (NADP(+)) (B7M0Y7; by sequence model)
- Escherichia coli O81 (strain ED1a): ydiB, Quinate/shikimate dehydrogenase (B7MVG8; by sequence model); aroE, Shikimate dehydrogenase (NADP(+)) (B7N0S2; by sequence model)
- Escherichia coli O9:H4 (strain HS): ydiB, Quinate/shikimate dehydrogenase (A8A0N8; by sequence model); aroE, Shikimate dehydrogenase (NADP(+)) (A8A586; by sequence model)
- Exiguobacterium artemiae (strain DSM 17290 / CCUG 55495 / CIP 109462 / JCM 13490 / 255-15) (Exiguobacterium sibiricum): aroE, Shikimate dehydrogenase (NADP(+)) (B1YKR3; by sequence model)
- Exiguobacterium sp. (strain ATCC BAA-1283 / AT1b): aroE, Shikimate dehydrogenase (NADP(+)) (C4L3U2; by sequence model)
- Fusarium vanettenii (strain ATCC MYA-4622 / CBS 123669 / FGSC 9596 / NRRL 45880 / 77-13-4) (Fusarium solani subsp. pisi): NECHADRAFT_47780, Pentafunctional AROM polypeptide (C7YZ74; by sequence model)
- Geobacillus kaustophilus (strain HTA426): aroE, Shikimate dehydrogenase (NADP(+)) (Q5KWX7; by sequence model)
- Geobacillus sp. (strain WCH70): aroE, Shikimate dehydrogenase (NADP(+)) (C5D4W2; by sequence model)
- Geobacter metallireducens (strain ATCC 53774 / DSM 7210 / GS-15): aroE, Shikimate dehydrogenase (NADP(+)) (Q39VU8; by sequence model)
- Geobacter sp. (strain M21): aroE, Shikimate dehydrogenase (NADP(+)) (C6E5S6; by sequence model)
- Geobacter sulfurreducens (strain ATCC 51573 / DSM 12127 / PCA): aroE, Shikimate dehydrogenase (NADP(+)) (Q74D29; by sequence model)
- Glaesserella parasuis serovar 5 (strain SH0165) (Haemophilus parasuis): aroE, Shikimate dehydrogenase (NADP(+)) (B8F634; by sequence model)
- Gloeothece citriformis (strain PCC 7424) (Cyanothece sp. (strain PCC 7424)): aroE, Shikimate dehydrogenase (NADP(+)) (B7KFV3; by sequence model)
- Gluconobacter oxydans (strain 621H) (Gluconobacter suboxydans): aroE, Shikimate dehydrogenase (NADP(+)) (Q5FPK1; by sequence model)
- Haemophilus ducreyi (strain 35000HP / ATCC 700724): aroE, Shikimate dehydrogenase (NADP(+)) (Q7VNS2; by sequence model)
- Haemophilus influenzae (strain 86-028NP): aroE, Shikimate dehydrogenase (NADP(+)) (Q4QMR1; by sequence model)
- Haemophilus influenzae (strain PittEE): aroE, Shikimate dehydrogenase (NADP(+)) (A5UE78; by sequence model)
- Haemophilus influenzae (strain PittGG): aroE, Shikimate dehydrogenase (NADP(+)) (A5UHE8; by sequence model)
- Hahella chejuensis (strain KCTC 2396): aroE, Shikimate dehydrogenase (NADP(+)) (Q2SQW5; by sequence model)
- Halalkalibacterium halodurans (strain ATCC BAA-125 / DSM 18197 / FERM 7344 / JCM 9153 / C-125) (Bacillus halodurans): aroE, Shikimate dehydrogenase (NADP(+)) (Q9KD93; by sequence model)
- Haloarcula marismortui (strain ATCC 43049 / DSM 3752 / JCM 8966 / VKM B-1809) (Halobacterium marismortui): aroE, Shikimate dehydrogenase (NADP(+)) (Q5V450; by sequence model)
- Halobacterium salinarum (strain ATCC 29341 / DSM 671 / R1): aroE, Shikimate dehydrogenase (NADP(+)) (B0R386; by sequence model)
- Halobacterium salinarum (strain ATCC 700922 / JCM 11081 / NRC-1) (Halobacterium halobium): aroE, Shikimate dehydrogenase (NADP(+)) (Q9HS68; by sequence model)
- Haloquadratum walsbyi (strain DSM 16790 / HBSQ001): aroE, Shikimate dehydrogenase (NADP(+)) (Q18KS0; by sequence model)
- Halorhodospira halophila (strain DSM 244 / SL1) (Ectothiorhodospira halophila (strain DSM 244 / SL1)): aroE, Shikimate dehydrogenase (NADP(+)) (A1WVW8; by sequence model)
- Halorubrum lacusprofundi (strain ATCC 49239 / DSM 5036 / JCM 8891 / ACAM 34): aroE, Shikimate dehydrogenase (NADP(+)) (B9LSZ3; by sequence model)
- Halothermothrix orenii (strain H 168 / OCM 544 / DSM 9562): aroE, Shikimate dehydrogenase (NADP(+)) (B8D2C6; by sequence model)
- Helicobacter acinonychis (strain Sheeba): aroE, Shikimate dehydrogenase (NADP(+)) (Q17Z34; by sequence model)
- Helicobacter hepaticus (strain ATCC 51449 / 3B1): aroE, Shikimate dehydrogenase (NADP(+)) (Q7VGS3; by sequence model)
- Helicobacter pylori (strain ATCC 700392 / 26695) (Campylobacter pylori): aroE, Shikimate dehydrogenase (NADP(+)) (P56119; by sequence model)
- Helicobacter pylori (strain DSM 105292 / G27): aroE, Shikimate dehydrogenase (NADP(+)) (B5Z8P5; by sequence model)
- Helicobacter pylori (strain HPAG1): aroE, Shikimate dehydrogenase (NADP(+)) (Q1CS13; by sequence model)
- Helicobacter pylori (strain J99 / ATCC 700824) (Campylobacter pylori J99): aroE, Shikimate dehydrogenase (NADP(+)) (Q9ZJX8; by sequence model)
- Helicobacter pylori (strain P12): aroE, Shikimate dehydrogenase (NADP(+)) (B6JN89; by sequence model)
- Herminiimonas arsenicoxydans: aroE, Shikimate dehydrogenase (NADP(+)) (A4G8N3; by sequence model)
- Histophilus somni (strain 129Pt) (Haemophilus somnus): aroE, Shikimate dehydrogenase (NADP(+)) (Q0I1B7; by sequence model)
- Histophilus somni (strain 2336) (Haemophilus somnus): aroE, Shikimate dehydrogenase (NADP(+)) (B0UWV8; by sequence model)
- Histoplasma mississippiense (Darling's disease fungus): HCAG_06699, Pentafunctional AROM polypeptide (A6R8Q8; by sequence model)
- Hydrogenovibrio crunogenus (strain DSM 25203 / XCL-2) (Thiomicrospira crunogena): aroE, Shikimate dehydrogenase (NADP(+)) (Q31JC4; by sequence model)
- Hyphomonas neptunium (strain ATCC 15444): aroE, Shikimate dehydrogenase (NADP(+)) (Q0C6A6; by sequence model)
- Idiomarina loihiensis (strain ATCC BAA-735 / DSM 15497 / L2-TR): aroE, Shikimate dehydrogenase (NADP(+)) (Q5QXJ3; by sequence model)
- Ignicoccus hospitalis (strain KIN4/I / DSM 18386 / JCM 14125): aroE, Shikimate dehydrogenase (NADP(+)) (A8A8Z7; by sequence model)
- Jannaschia sp. (strain CCS1): aroE, Shikimate dehydrogenase (NADP(+)) (Q28VZ9; by sequence model)
- Janthinobacterium sp. (strain Marseille) (Minibacterium massiliensis): aroE, Shikimate dehydrogenase (NADP(+)) (A6T2A5; by sequence model)
- Kluyveromyces lactis (strain ATCC 8585 / CBS 2359 / DSM 70799 / NBRC 1267 / NRRL Y-1140 / WM37) (Yeast) (Candida sphaerica): ARO1, Pentafunctional AROM polypeptide (Q6CJC4; by sequence model)
- Komagataella phaffii (strain GS115 / ATCC 20864) (Yeast) (Pichia pastoris): ARO1, Pentafunctional AROM polypeptide (C4R4R8; by sequence model)
- Laccaria bicolor (strain S238N-H82 / ATCC MYA-4686) (Bicoloured deceiver) (Laccaria laccata var. bicolor): LACBIDRAFT_233717, Pentafunctional AROM polypeptide (B0D6H2; by sequence model)
- Lachancea thermotolerans (strain ATCC 56472 / CBS 6340 / NRRL Y-8284) (Yeast) (Kluyveromyces thermotolerans): ARO1, Pentafunctional AROM polypeptide (C5DN02; by sequence model)
- Lactococcus lactis subsp. cremoris (strain MG1363): aroE, Shikimate dehydrogenase (NADP(+)) (A2RMH6; by sequence model)
- Lactococcus lactis subsp. cremoris (strain SK11): aroE, Shikimate dehydrogenase (NADP(+)) (Q02XB7; by sequence model)
- Lactococcus lactis subsp. lactis (strain IL1403) (Streptococcus lactis): aroE, Shikimate dehydrogenase (NADP(+)) (Q9CES7; by sequence model)
- Laribacter hongkongensis (strain HLHK9): aroE, Shikimate dehydrogenase (NADP(+)) (C1D8R7; by sequence model)
- Latilactobacillus sakei subsp. sakei (strain 23K) (Lactobacillus sakei subsp. sakei): aroE, Shikimate dehydrogenase (NADP(+)) (Q38X88; by sequence model)
- Legionella pneumophila (strain Corby): aroE, Shikimate dehydrogenase (NADP(+)) (A5IHY1; by sequence model)
- Legionella pneumophila (strain Lens): aroE, Shikimate dehydrogenase (NADP(+)) (Q5WT02; by sequence model)
- Legionella pneumophila (strain Paris): aroE, Shikimate dehydrogenase (NADP(+)) (Q5X189; by sequence model)
- Legionella pneumophila subsp. pneumophila (strain Philadelphia 1 / ATCC 33152 / DSM 7513): aroE, Shikimate dehydrogenase (NADP(+)) (Q5ZRS2; by sequence model)
- Leptospira borgpetersenii serovar Hardjo-bovis (strain JB197): aroE, Shikimate dehydrogenase (NADP(+)) (Q04QM3; by sequence model)
- Leptospira borgpetersenii serovar Hardjo-bovis (strain L550): aroE, Shikimate dehydrogenase (NADP(+)) (Q054A8; by sequence model)
- Leptospira interrogans serogroup Icterohaemorrhagiae serovar Lai (strain 56601): aroE, Shikimate dehydrogenase (NADP(+)) (Q8F8C0; by sequence model)
- Leptospira interrogans serogroup Icterohaemorrhagiae serovar copenhageni (strain Fiocruz L1-130): aroE, Shikimate dehydrogenase (NADP(+)) (Q72N87; by sequence model)
- Leptothrix cholodnii (strain ATCC 51168 / LMG 8142 / SP-6) (Leptothrix discophora (strain SP-6)): aroE, Shikimate dehydrogenase (NADP(+)) (B1Y4W6; by sequence model)
- Listeria innocua serovar 6a (strain ATCC BAA-680 / CLIP 11262): aroE, Shikimate dehydrogenase (NADP(+)) (Q92EG7; by sequence model)
- Listeria monocytogenes serotype 4b (strain F2365): aroE, Shikimate dehydrogenase (NADP(+)) (Q723F9; by sequence model)
- Listeria monocytogenes serovar 1/2a (strain ATCC BAA-679 / EGD-e): aroE, Shikimate dehydrogenase (NADP(+)) (Q8Y9N5; by sequence model)
- Lodderomyces elongisporus (strain ATCC 11503 / CBS 2605 / JCM 1781 / NBRC 1676 / NRRL YB-4239) (Yeast) (Saccharomyces elongisporus): ARO1-2, Pentafunctional AROM polypeptide 2 (A5H2P4; by sequence model); ARO1-1, Pentafunctional AROM polypeptide 1 (A5H2Q8; by sequence model)
- Lysinibacillus sphaericus (strain C3-41): aroE, Shikimate dehydrogenase (NADP(+)) (B1HUI4; by sequence model)
- Macrococcoides caseolyticum (strain JCSC5402) (Macrococcus caseolyticus): aroE, Shikimate dehydrogenase (NADP(+)) (B9E6Y4; by sequence model)
- Magnetococcus marinus (strain ATCC BAA-1437 / JCM 17883 / MC-1): aroE, Shikimate dehydrogenase (NADP(+)) (A0L3K8; by sequence model)
- Malassezia globosa (strain ATCC MYA-4612 / CBS 7966) (Dandruff-associated fungus): MGL_3989, Pentafunctional AROM polypeptide (A8QCB2; by sequence model)
- Maricaulis maris (strain MCS10) (Caulobacter maris): aroE, Shikimate dehydrogenase (NADP(+)) (Q0AKD6; by sequence model)
- Maridesulfovibrio salexigens (strain ATCC 14822 / DSM 2638 / NCIMB 8403 / VKM B-1763) (Desulfovibrio salexigens): aroE, Shikimate dehydrogenase (NADP(+)) (C6BUS3; by sequence model)
- Marinobacter nauticus (strain ATCC 700491 / DSM 11845 / VT8) (Marinobacter aquaeolei): aroE, Shikimate dehydrogenase (NADP(+)) (A1TWN6; by sequence model)
- Mesorhizobium japonicum (strain LMG 29417 / CECT 9101 / MAFF 303099) (Mesorhizobium loti (strain MAFF 303099)): aroE, Shikimate dehydrogenase (NADP(+)) (Q98DY3; by sequence model)
- Methanobrevibacter smithii (strain ATCC 35061 / DSM 861 / OCM 144 / PS): aroE, Shikimate dehydrogenase (NADP(+)) (A5UMF6; by sequence model)
